Reaction: beta-nicotinamide D-ribonucleotide (MNXM355) + AMP (MNXM728294) = NAD(+) (MNXM8)
Not balanced or not checked.

The same reaction in each source database:
- ModelSEED: NAD = AMP + Nicotinamide ribonucleotide

Names: NADPYROPHOSPHAT-RXN; (Deoxyribonucleotide)n:(Deoxyribonucleotide)m ligase (AMP-forming,; NMN-forming); reac_518; DNA ligase (NAD(+))
EC numbers: 6.5.1.2 (DNA ligase (NAD(+)))
Source identifiers: ModelSEED rxn05823
MetaNetX MNXR145756
